Relations of Homo sapiens CRPPA in Comparative Toxicogenomics Database, through Pathway Commons

CRPPA is affected by Lasiocarpine [PMID 32234424]; N-Nitrosopyrrolidine [PMID 32234424]; O-methyleugenol [PMID 32234424]; aristolochic acid A [PMID 33212167]; benzo[a]pyrene [PMID 19770486, 32234424]; bisphenol A [PMID 28505145, 31601247]; ethylparaben [PMID 37690743]; fulvestrant [PMID 31601247]; sunitinib [PMID 31533062]; tebuconazole [PMID 30458266].